Organism: Homo sapiens
Category: Drug Action

## Compounds and other labels in the diagram
Norgestimate

Pathway: Norgestimate Drug Metabolism Action Pathway (PW145055)